isobutyric acid
Sus scrofa, Comparative Toxicogenomics Database, MeSH C020380

Effects on cell and tissue processes:
- [Dietary Fats affects short-chain fatty acid metabolic process] which results in increased abundance of isobutyric acid, in Cecum (PMID 31360149)
